# WNT signalling
Organism: Homo sapiens
Source: CellChatDB v2

Ligand -> receptor pairs (+ joins subunits):
1. WNT1 -> FZD1+LRP5 (secreted signaling; KEGG: hsa04310; PMID 23209147)
2. WNT1 -> FZD10+LRP5 (secreted signaling; KEGG: hsa04310; PMID 23209147)
3. WNT1 -> FZD2+LRP5 (secreted signaling; KEGG: hsa04310; PMID 23209147)
4. WNT1 -> FZD3+LRP5 (secreted signaling; KEGG: hsa04310; PMID 23209147)
5. WNT1 -> FZD4+LRP5 (secreted signaling; KEGG: hsa04310; PMID 23209147)
6. WNT1 -> FZD5+LRP5 (secreted signaling; KEGG: hsa04310; PMID 23209147)
7. WNT1 -> FZD6+LRP5 (secreted signaling; KEGG: hsa04310; PMID 23209147)
8. WNT1 -> FZD7+LRP5 (secreted signaling; KEGG: hsa04310; PMID 23209147)
9. WNT1 -> FZD8+LRP5 (secreted signaling; KEGG: hsa04310; PMID 23209147)
10. WNT1 -> FZD9+LRP5 (secreted signaling; KEGG: hsa04310; PMID 23209147)
11. WNT10A -> FZD1+LRP5 (secreted signaling; KEGG: hsa04310; PMID 23209147)
12. WNT10A -> FZD10+LRP5 (secreted signaling; KEGG: hsa04310; PMID 23209147)
13. WNT10A -> FZD2+LRP5 (secreted signaling; KEGG: hsa04310; PMID 23209147)
14. WNT10A -> FZD3+LRP5 (secreted signaling; KEGG: hsa04310; PMID 23209147)
15. WNT10A -> FZD4+LRP5 (secreted signaling; KEGG: hsa04310; PMID 23209147)
16. WNT10A -> FZD5+LRP5 (secreted signaling; KEGG: hsa04310; PMID 23209147)
17. WNT10A -> FZD6+LRP5 (secreted signaling; KEGG: hsa04310; PMID 23209147)
18. WNT10A -> FZD7+LRP5 (secreted signaling; KEGG: hsa04310; PMID 23209147)
19. WNT10A -> FZD8+LRP5 (secreted signaling; KEGG: hsa04310; PMID 23209147)
20. WNT10A -> FZD9+LRP5 (secreted signaling; KEGG: hsa04310; PMID 23209147)
21. WNT10B -> FZD1+LRP5 (secreted signaling; KEGG: hsa04310; PMID 23209147)
22. WNT10B -> FZD10+LRP5 (secreted signaling; KEGG: hsa04310; PMID 23209147)
23. WNT10B -> FZD2+LRP5 (secreted signaling; KEGG: hsa04310; PMID 23209147)
24. WNT10B -> FZD3+LRP5 (secreted signaling; KEGG: hsa04310; PMID 23209147)
25. WNT10B -> FZD4+LRP5 (secreted signaling; KEGG: hsa04310; PMID 23209147)
26. WNT10B -> FZD5+LRP5 (secreted signaling; KEGG: hsa04310; PMID 23209147)
27. WNT10B -> FZD6+LRP5 (secreted signaling; KEGG: hsa04310; PMID 23209147)
28. WNT10B -> FZD7+LRP5 (secreted signaling; KEGG: hsa04310; PMID 23209147)
29. WNT10B -> FZD8+LRP5 (secreted signaling; KEGG: hsa04310; PMID 23209147)
30. WNT10B -> FZD9+LRP5 (secreted signaling; KEGG: hsa04310; PMID 23209147)
31. WNT16 -> FZD1+LRP5 (secreted signaling; KEGG: hsa04310; PMID 23209147)
32. WNT16 -> FZD10+LRP5 (secreted signaling; KEGG: hsa04310; PMID 23209147)
33. WNT16 -> FZD2+LRP5 (secreted signaling; KEGG: hsa04310; PMID 23209147)
34. WNT16 -> FZD3+LRP5 (secreted signaling; KEGG: hsa04310; PMID 23209147)
35. WNT16 -> FZD4+LRP5 (secreted signaling; KEGG: hsa04310; PMID 23209147)
36. WNT16 -> FZD5+LRP5 (secreted signaling; KEGG: hsa04310; PMID 23209147)
37. WNT16 -> FZD6+LRP5 (secreted signaling; KEGG: hsa04310; PMID 23209147)
38. WNT16 -> FZD7+LRP5 (secreted signaling; KEGG: hsa04310; PMID 23209147)
39. WNT16 -> FZD8+LRP5 (secreted signaling; KEGG: hsa04310; PMID 23209147)
40. WNT16 -> FZD9+LRP5 (secreted signaling; KEGG: hsa04310; PMID 23209147)
41. WNT2 -> FZD1+LRP5 (secreted signaling; KEGG: hsa04310; PMID 23209147)
42. WNT2 -> FZD10+LRP5 (secreted signaling; KEGG: hsa04310; PMID 23209147)
43. WNT2 -> FZD2+LRP5 (secreted signaling; KEGG: hsa04310; PMID 23209147)
44. WNT2 -> FZD3+LRP5 (secreted signaling; KEGG: hsa04310; PMID 23209147)
45. WNT2 -> FZD4+LRP5 (secreted signaling; KEGG: hsa04310; PMID 23209147)
46. WNT2 -> FZD5+LRP5 (secreted signaling; KEGG: hsa04310; PMID 23209147)
47. WNT2 -> FZD6+LRP5 (secreted signaling; KEGG: hsa04310; PMID 23209147)
48. WNT2 -> FZD7+LRP5 (secreted signaling; KEGG: hsa04310; PMID 23209147)
49. WNT2 -> FZD8+LRP5 (secreted signaling; KEGG: hsa04310; PMID 23209147)
50. WNT2 -> FZD9+LRP5 (secreted signaling; KEGG: hsa04310; PMID 23209147)
51. WNT2B -> FZD1+LRP5 (secreted signaling; KEGG: hsa04310; PMID 23209147)
52. WNT2B -> FZD10+LRP5 (secreted signaling; KEGG: hsa04310; PMID 23209147)
53. WNT2B -> FZD2+LRP5 (secreted signaling; KEGG: hsa04310; PMID 23209147)
54. WNT2B -> FZD3+LRP5 (secreted signaling; KEGG: hsa04310; PMID 23209147)
55. WNT2B -> FZD4+LRP5 (secreted signaling; KEGG: hsa04310; PMID 23209147)
56. WNT2B -> FZD5+LRP5 (secreted signaling; KEGG: hsa04310; PMID 23209147)
57. WNT2B -> FZD6+LRP5 (secreted signaling; KEGG: hsa04310; PMID 23209147)
58. WNT2B -> FZD7+LRP5 (secreted signaling; KEGG: hsa04310; PMID 23209147)
59. WNT2B -> FZD8+LRP5 (secreted signaling; KEGG: hsa04310; PMID 23209147)
60. WNT2B -> FZD9+LRP5 (secreted signaling; KEGG: hsa04310; PMID 23209147)
61. WNT3 -> FZD1+LRP5 (secreted signaling; KEGG: hsa04310; PMID 23209147)
62. WNT3 -> FZD10+LRP5 (secreted signaling; KEGG: hsa04310; PMID 23209147)
63. WNT3 -> FZD2+LRP5 (secreted signaling; KEGG: hsa04310; PMID 23209147)
64. WNT3 -> FZD3+LRP5 (secreted signaling; KEGG: hsa04310; PMID 23209147)
65. WNT3 -> FZD4+LRP5 (secreted signaling; KEGG: hsa04310; PMID 23209147)
66. WNT3 -> FZD5+LRP5 (secreted signaling; KEGG: hsa04310; PMID 23209147)
67. WNT3 -> FZD6+LRP5 (secreted signaling; KEGG: hsa04310; PMID 23209147)
68. WNT3 -> FZD7+LRP5 (secreted signaling; KEGG: hsa04310; PMID 23209147)
69. WNT3 -> FZD8+LRP5 (secreted signaling; KEGG: hsa04310; PMID 23209147)
70. WNT3 -> FZD9+LRP5 (secreted signaling; KEGG: hsa04310; PMID 23209147)
71. WNT3A -> FZD1+LRP5 (secreted signaling; KEGG: hsa04310; PMID 23209147)
72. WNT3A -> FZD10+LRP5 (secreted signaling; KEGG: hsa04310; PMID 23209147)
73. WNT3A -> FZD2+LRP5 (secreted signaling; KEGG: hsa04310; PMID 23209147)
74. WNT3A -> FZD3+LRP5 (secreted signaling; KEGG: hsa04310; PMID 23209147)
75. WNT3A -> FZD4+LRP5 (secreted signaling; KEGG: hsa04310; PMID 23209147)
76. WNT3A -> FZD5+LRP5 (secreted signaling; KEGG: hsa04310; PMID 23209147)
77. WNT3A -> FZD6+LRP5 (secreted signaling; KEGG: hsa04310; PMID 23209147)
78. WNT3A -> FZD7+LRP5 (secreted signaling; KEGG: hsa04310; PMID 23209147)
79. WNT3A -> FZD8+LRP5 (secreted signaling; KEGG: hsa04310; PMID 23209147)
80. WNT3A -> FZD9+LRP5 (secreted signaling; KEGG: hsa04310; PMID 23209147)
81. WNT4 -> FZD1+LRP5 (secreted signaling; KEGG: hsa04310; PMID 23209147)
82. WNT4 -> FZD10+LRP5 (secreted signaling; KEGG: hsa04310; PMID 23209147)
83. WNT4 -> FZD2+LRP5 (secreted signaling; KEGG: hsa04310; PMID 23209147)
84. WNT4 -> FZD3+LRP5 (secreted signaling; KEGG: hsa04310; PMID 23209147)
85. WNT4 -> FZD4+LRP5 (secreted signaling; KEGG: hsa04310; PMID 23209147)
86. WNT4 -> FZD5+LRP5 (secreted signaling; KEGG: hsa04310; PMID 23209147)
87. WNT4 -> FZD6+LRP5 (secreted signaling; KEGG: hsa04310; PMID 23209147)
88. WNT4 -> FZD7+LRP5 (secreted signaling; KEGG: hsa04310; PMID 23209147)
89. WNT4 -> FZD8+LRP5 (secreted signaling; KEGG: hsa04310; PMID 23209147)
90. WNT4 -> FZD9+LRP5 (secreted signaling; KEGG: hsa04310; PMID 23209147)
91. WNT6 -> FZD1+LRP5 (secreted signaling; KEGG: hsa04310; PMID 23209147)
92. WNT6 -> FZD10+LRP5 (secreted signaling; KEGG: hsa04310; PMID 23209147)
93. WNT6 -> FZD2+LRP5 (secreted signaling; KEGG: hsa04310; PMID 23209147)
94. WNT6 -> FZD3+LRP5 (secreted signaling; KEGG: hsa04310; PMID 23209147)
95. WNT6 -> FZD4+LRP5 (secreted signaling; KEGG: hsa04310; PMID 23209147)
96. WNT6 -> FZD5+LRP5 (secreted signaling; KEGG: hsa04310; PMID 23209147)
97. WNT6 -> FZD6+LRP5 (secreted signaling; KEGG: hsa04310; PMID 23209147)
98. WNT6 -> FZD7+LRP5 (secreted signaling; KEGG: hsa04310; PMID 23209147)
99. WNT6 -> FZD8+LRP5 (secreted signaling; KEGG: hsa04310; PMID 23209147)
100. WNT6 -> FZD9+LRP5 (secreted signaling; KEGG: hsa04310; PMID 23209147)
101. WNT7A -> FZD1+LRP5 (secreted signaling; KEGG: hsa04310; PMID 23209147)
102. WNT7A -> FZD10+LRP5 (secreted signaling; KEGG: hsa04310; PMID 23209147)
103. WNT7A -> FZD2+LRP5 (secreted signaling; KEGG: hsa04310; PMID 23209147)
104. WNT7A -> FZD3+LRP5 (secreted signaling; KEGG: hsa04310; PMID 23209147)
105. WNT7A -> FZD4+LRP5 (secreted signaling; KEGG: hsa04310; PMID 23209147)
106. WNT7A -> FZD5+LRP5 (secreted signaling; KEGG: hsa04310; PMID 23209147)
107. WNT7A -> FZD6+LRP5 (secreted signaling; KEGG: hsa04310; PMID 23209147)
108. WNT7A -> FZD7+LRP5 (secreted signaling; KEGG: hsa04310; PMID 23209147)
109. WNT7A -> FZD8+LRP5 (secreted signaling; KEGG: hsa04310; PMID 23209147)
110. WNT7A -> FZD9+LRP5 (secreted signaling; KEGG: hsa04310; PMID 23209147)
111. WNT7B -> FZD1+LRP5 (secreted signaling; KEGG: hsa04310; PMID 23209147)
112. WNT7B -> FZD10+LRP5 (secreted signaling; KEGG: hsa04310; PMID 23209147)
113. WNT7B -> FZD2+LRP5 (secreted signaling; KEGG: hsa04310; PMID 23209147)
114. WNT7B -> FZD3+LRP5 (secreted signaling; KEGG: hsa04310; PMID 23209147)
115. WNT7B -> FZD4+LRP5 (secreted signaling; KEGG: hsa04310; PMID 23209147)
116. WNT7B -> FZD5+LRP5 (secreted signaling; KEGG: hsa04310; PMID 23209147)
117. WNT7B -> FZD6+LRP5 (secreted signaling; KEGG: hsa04310; PMID 23209147)
118. WNT7B -> FZD7+LRP5 (secreted signaling; KEGG: hsa04310; PMID 23209147)
119. WNT7B -> FZD8+LRP5 (secreted signaling; KEGG: hsa04310; PMID 23209147)
120. WNT7B -> FZD9+LRP5 (secreted signaling; KEGG: hsa04310; PMID 23209147)
121. WNT8A -> FZD1+LRP5 (secreted signaling; KEGG: hsa04310; PMID 23209147)
122. WNT8A -> FZD10+LRP5 (secreted signaling; KEGG: hsa04310; PMID 23209147)
123. WNT8A -> FZD2+LRP5 (secreted signaling; KEGG: hsa04310; PMID 23209147)
124. WNT8A -> FZD3+LRP5 (secreted signaling; KEGG: hsa04310; PMID 23209147)
125. WNT8A -> FZD4+LRP5 (secreted signaling; KEGG: hsa04310; PMID 23209147)
126. WNT8A -> FZD5+LRP5 (secreted signaling; KEGG: hsa04310; PMID 23209147)
127. WNT8A -> FZD6+LRP5 (secreted signaling; KEGG: hsa04310; PMID 23209147)
128. WNT8A -> FZD7+LRP5 (secreted signaling; KEGG: hsa04310; PMID 23209147)
129. WNT8A -> FZD8+LRP5 (secreted signaling; KEGG: hsa04310; PMID 23209147)
130. WNT8A -> FZD9+LRP5 (secreted signaling; KEGG: hsa04310; PMID 23209147)
131. WNT8B -> FZD1+LRP5 (secreted signaling; KEGG: hsa04310; PMID 23209147)
132. WNT8B -> FZD10+LRP5 (secreted signaling; KEGG: hsa04310; PMID 23209147)
133. WNT8B -> FZD2+LRP5 (secreted signaling; KEGG: hsa04310; PMID 23209147)
134. WNT8B -> FZD3+LRP5 (secreted signaling; KEGG: hsa04310; PMID 23209147)
135. WNT8B -> FZD4+LRP5 (secreted signaling; KEGG: hsa04310; PMID 23209147)
136. WNT8B -> FZD5+LRP5 (secreted signaling; KEGG: hsa04310; PMID 23209147)
137. WNT8B -> FZD6+LRP5 (secreted signaling; KEGG: hsa04310; PMID 23209147)
138. WNT8B -> FZD7+LRP5 (secreted signaling; KEGG: hsa04310; PMID 23209147)
139. WNT8B -> FZD8+LRP5 (secreted signaling; KEGG: hsa04310; PMID 23209147)
140. WNT8B -> FZD9+LRP5 (secreted signaling; KEGG: hsa04310; PMID 23209147)
141. WNT9A -> FZD1+LRP5 (secreted signaling; KEGG: hsa04310; PMID 23209147)
142. WNT9A -> FZD10+LRP5 (secreted signaling; KEGG: hsa04310; PMID 23209147)
143. WNT9A -> FZD2+LRP5 (secreted signaling; KEGG: hsa04310; PMID 23209147)
144. WNT9A -> FZD3+LRP5 (secreted signaling; KEGG: hsa04310; PMID 23209147)
145. WNT9A -> FZD4+LRP5 (secreted signaling; KEGG: hsa04310; PMID 23209147)
146. WNT9A -> FZD5+LRP5 (secreted signaling; KEGG: hsa04310; PMID 23209147)
147. WNT9A -> FZD6+LRP5 (secreted signaling; KEGG: hsa04310; PMID 23209147)
148. WNT9A -> FZD7+LRP5 (secreted signaling; KEGG: hsa04310; PMID 23209147)
149. WNT9A -> FZD8+LRP5 (secreted signaling; KEGG: hsa04310; PMID 23209147)
150. WNT9A -> FZD9+LRP5 (secreted signaling; KEGG: hsa04310; PMID 23209147)
151. WNT9B -> FZD1+LRP5 (secreted signaling; KEGG: hsa04310; PMID 23209147)
152. WNT9B -> FZD10+LRP5 (secreted signaling; KEGG: hsa04310; PMID 23209147)
153. WNT9B -> FZD2+LRP5 (secreted signaling; KEGG: hsa04310; PMID 23209147)
154. WNT9B -> FZD3+LRP5 (secreted signaling; KEGG: hsa04310; PMID 23209147)
155. WNT9B -> FZD4+LRP5 (secreted signaling; KEGG: hsa04310; PMID 23209147)
156. WNT9B -> FZD5+LRP5 (secreted signaling; KEGG: hsa04310; PMID 23209147)
157. WNT9B -> FZD6+LRP5 (secreted signaling; KEGG: hsa04310; PMID 23209147)
158. WNT9B -> FZD7+LRP5 (secreted signaling; KEGG: hsa04310; PMID 23209147)
159. WNT9B -> FZD8+LRP5 (secreted signaling; KEGG: hsa04310; PMID 23209147)
160. WNT9B -> FZD9+LRP5 (secreted signaling; KEGG: hsa04310; PMID 23209147)
161. WNT1 -> FZD1+LRP6 (secreted signaling; KEGG: hsa04310; PMID 23209147)
162. WNT1 -> FZD10+LRP6 (secreted signaling; KEGG: hsa04310; PMID 23209147)
163. WNT1 -> FZD2+LRP6 (secreted signaling; KEGG: hsa04310; PMID 23209147)
164. WNT1 -> FZD3+LRP6 (secreted signaling; KEGG: hsa04310; PMID 23209147)
165. WNT1 -> FZD4+LRP6 (secreted signaling; KEGG: hsa04310; PMID 23209147)
166. WNT1 -> FZD5+LRP6 (secreted signaling; KEGG: hsa04310; PMID 23209147)
167. WNT1 -> FZD6+LRP6 (secreted signaling; KEGG: hsa04310; PMID 23209147)
168. WNT1 -> FZD7+LRP6 (secreted signaling; KEGG: hsa04310; PMID 23209147)
169. WNT1 -> FZD8+LRP6 (secreted signaling; KEGG: hsa04310; PMID 23209147)
170. WNT1 -> FZD9+LRP6 (secreted signaling; KEGG: hsa04310; PMID 23209147)
171. WNT10A -> FZD1+LRP6 (secreted signaling; KEGG: hsa04310; PMID 23209147)
172. WNT10A -> FZD10+LRP6 (secreted signaling; KEGG: hsa04310; PMID 23209147)
173. WNT10A -> FZD2+LRP6 (secreted signaling; KEGG: hsa04310; PMID 23209147)
174. WNT10A -> FZD3+LRP6 (secreted signaling; KEGG: hsa04310; PMID 23209147)
175. WNT10A -> FZD4+LRP6 (secreted signaling; KEGG: hsa04310; PMID 23209147)
176. WNT10A -> FZD5+LRP6 (secreted signaling; KEGG: hsa04310; PMID 23209147)
177. WNT10A -> FZD6+LRP6 (secreted signaling; KEGG: hsa04310; PMID 23209147)
178. WNT10A -> FZD7+LRP6 (secreted signaling; KEGG: hsa04310; PMID 23209147)
179. WNT10A -> FZD8+LRP6 (secreted signaling; KEGG: hsa04310; PMID 23209147)
180. WNT10A -> FZD9+LRP6 (secreted signaling; KEGG: hsa04310; PMID 23209147)
181. WNT10B -> FZD1+LRP6 (secreted signaling; KEGG: hsa04310; PMID 23209147)
182. WNT10B -> FZD10+LRP6 (secreted signaling; KEGG: hsa04310; PMID 23209147)
183. WNT10B -> FZD2+LRP6 (secreted signaling; KEGG: hsa04310; PMID 23209147)
184. WNT10B -> FZD3+LRP6 (secreted signaling; KEGG: hsa04310; PMID 23209147)
185. WNT10B -> FZD4+LRP6 (secreted signaling; KEGG: hsa04310; PMID 23209147)
186. WNT10B -> FZD5+LRP6 (secreted signaling; KEGG: hsa04310; PMID 23209147)
187. WNT10B -> FZD6+LRP6 (secreted signaling; KEGG: hsa04310; PMID 23209147)
188. WNT10B -> FZD7+LRP6 (secreted signaling; KEGG: hsa04310; PMID 23209147)
189. WNT10B -> FZD8+LRP6 (secreted signaling; KEGG: hsa04310; PMID 23209147)
190. WNT10B -> FZD9+LRP6 (secreted signaling; KEGG: hsa04310; PMID 23209147)
191. WNT16 -> FZD1+LRP6 (secreted signaling; KEGG: hsa04310; PMID 23209147)
192. WNT16 -> FZD10+LRP6 (secreted signaling; KEGG: hsa04310; PMID 23209147)
193. WNT16 -> FZD2+LRP6 (secreted signaling; KEGG: hsa04310; PMID 23209147)
194. WNT16 -> FZD3+LRP6 (secreted signaling; KEGG: hsa04310; PMID 23209147)
195. WNT16 -> FZD4+LRP6 (secreted signaling; KEGG: hsa04310; PMID 23209147)
196. WNT16 -> FZD5+LRP6 (secreted signaling; KEGG: hsa04310; PMID 23209147)
197. WNT16 -> FZD6+LRP6 (secreted signaling; KEGG: hsa04310; PMID 23209147)
198. WNT16 -> FZD7+LRP6 (secreted signaling; KEGG: hsa04310; PMID 23209147)
199. WNT16 -> FZD8+LRP6 (secreted signaling; KEGG: hsa04310; PMID 23209147)
200. WNT16 -> FZD9+LRP6 (secreted signaling; KEGG: hsa04310; PMID 23209147)
201. WNT2 -> FZD1+LRP6 (secreted signaling; KEGG: hsa04310; PMID 23209147)
202. WNT2 -> FZD10+LRP6 (secreted signaling; KEGG: hsa04310; PMID 23209147)
203. WNT2 -> FZD2+LRP6 (secreted signaling; KEGG: hsa04310; PMID 23209147)
204. WNT2 -> FZD3+LRP6 (secreted signaling; KEGG: hsa04310; PMID 23209147)
205. WNT2 -> FZD4+LRP6 (secreted signaling; KEGG: hsa04310; PMID 23209147)
206. WNT2 -> FZD5+LRP6 (secreted signaling; KEGG: hsa04310; PMID 23209147)
207. WNT2 -> FZD6+LRP6 (secreted signaling; KEGG: hsa04310; PMID 23209147)
208. WNT2 -> FZD7+LRP6 (secreted signaling; KEGG: hsa04310; PMID 23209147)
209. WNT2 -> FZD8+LRP6 (secreted signaling; KEGG: hsa04310; PMID 23209147)
210. WNT2 -> FZD9+LRP6 (secreted signaling; KEGG: hsa04310; PMID 23209147)
211. WNT2B -> FZD1+LRP6 (secreted signaling; KEGG: hsa04310; PMID 23209147)
212. WNT2B -> FZD10+LRP6 (secreted signaling; KEGG: hsa04310; PMID 23209147)
213. WNT2B -> FZD2+LRP6 (secreted signaling; KEGG: hsa04310; PMID 23209147)
214. WNT2B -> FZD3+LRP6 (secreted signaling; KEGG: hsa04310; PMID 23209147)
215. WNT2B -> FZD4+LRP6 (secreted signaling; KEGG: hsa04310; PMID 23209147)
216. WNT2B -> FZD5+LRP6 (secreted signaling; KEGG: hsa04310; PMID 23209147)
217. WNT2B -> FZD6+LRP6 (secreted signaling; KEGG: hsa04310; PMID 23209147)
218. WNT2B -> FZD7+LRP6 (secreted signaling; KEGG: hsa04310; PMID 23209147)
219. WNT2B -> FZD8+LRP6 (secreted signaling; KEGG: hsa04310; PMID 23209147)
220. WNT2B -> FZD9+LRP6 (secreted signaling; KEGG: hsa04310; PMID 23209147)
221. WNT3 -> FZD1+LRP6 (secreted signaling; KEGG: hsa04310; PMID 23209147)
222. WNT3 -> FZD10+LRP6 (secreted signaling; KEGG: hsa04310; PMID 23209147)
223. WNT3 -> FZD2+LRP6 (secreted signaling; KEGG: hsa04310; PMID 23209147)
224. WNT3 -> FZD3+LRP6 (secreted signaling; KEGG: hsa04310; PMID 23209147)
225. WNT3 -> FZD4+LRP6 (secreted signaling; KEGG: hsa04310; PMID 23209147)
226. WNT3 -> FZD5+LRP6 (secreted signaling; KEGG: hsa04310; PMID 23209147)
227. WNT3 -> FZD6+LRP6 (secreted signaling; KEGG: hsa04310; PMID 23209147)
228. WNT3 -> FZD7+LRP6 (secreted signaling; KEGG: hsa04310; PMID 23209147)
229. WNT3 -> FZD8+LRP6 (secreted signaling; KEGG: hsa04310; PMID 23209147)
230. WNT3 -> FZD9+LRP6 (secreted signaling; KEGG: hsa04310; PMID 23209147)
231. WNT3A -> FZD1+LRP6 (secreted signaling; KEGG: hsa04310; PMID 23209147)
232. WNT3A -> FZD10+LRP6 (secreted signaling; KEGG: hsa04310; PMID 23209147)
233. WNT3A -> FZD2+LRP6 (secreted signaling; KEGG: hsa04310; PMID 23209147)
234. WNT3A -> FZD3+LRP6 (secreted signaling; KEGG: hsa04310; PMID 23209147)
235. WNT3A -> FZD4+LRP6 (secreted signaling; KEGG: hsa04310; PMID 23209147)
236. WNT3A -> FZD5+LRP6 (secreted signaling; KEGG: hsa04310; PMID 23209147)
237. WNT3A -> FZD6+LRP6 (secreted signaling; KEGG: hsa04310; PMID 23209147)
238. WNT3A -> FZD7+LRP6 (secreted signaling; KEGG: hsa04310; PMID 23209147)
239. WNT3A -> FZD8+LRP6 (secreted signaling; KEGG: hsa04310; PMID 23209147)
240. WNT3A -> FZD9+LRP6 (secreted signaling; KEGG: hsa04310; PMID 23209147)
241. WNT4 -> FZD1+LRP6 (secreted signaling; KEGG: hsa04310; PMID 23209147)
242. WNT4 -> FZD10+LRP6 (secreted signaling; KEGG: hsa04310; PMID 23209147)
243. WNT4 -> FZD2+LRP6 (secreted signaling; KEGG: hsa04310; PMID 23209147)
244. WNT4 -> FZD3+LRP6 (secreted signaling; KEGG: hsa04310; PMID 23209147)
245. WNT4 -> FZD4+LRP6 (secreted signaling; KEGG: hsa04310; PMID 23209147)
246. WNT4 -> FZD5+LRP6 (secreted signaling; KEGG: hsa04310; PMID 23209147)
247. WNT4 -> FZD6+LRP6 (secreted signaling; KEGG: hsa04310; PMID 23209147)
248. WNT4 -> FZD7+LRP6 (secreted signaling; KEGG: hsa04310; PMID 23209147)
249. WNT4 -> FZD8+LRP6 (secreted signaling; KEGG: hsa04310; PMID 23209147)
250. WNT4 -> FZD9+LRP6 (secreted signaling; KEGG: hsa04310; PMID 23209147)
251. WNT6 -> FZD1+LRP6 (secreted signaling; KEGG: hsa04310; PMID 23209147)
252. WNT6 -> FZD10+LRP6 (secreted signaling; KEGG: hsa04310; PMID 23209147)
253. WNT6 -> FZD2+LRP6 (secreted signaling; KEGG: hsa04310; PMID 23209147)
254. WNT6 -> FZD3+LRP6 (secreted signaling; KEGG: hsa04310; PMID 23209147)
255. WNT6 -> FZD4+LRP6 (secreted signaling; KEGG: hsa04310; PMID 23209147)
256. WNT6 -> FZD5+LRP6 (secreted signaling; KEGG: hsa04310; PMID 23209147)
257. WNT6 -> FZD6+LRP6 (secreted signaling; KEGG: hsa04310; PMID 23209147)
258. WNT6 -> FZD7+LRP6 (secreted signaling; KEGG: hsa04310; PMID 23209147)
259. WNT6 -> FZD8+LRP6 (secreted signaling; KEGG: hsa04310; PMID 23209147)
260. WNT6 -> FZD9+LRP6 (secreted signaling; KEGG: hsa04310; PMID 23209147)
261. WNT7A -> FZD1+LRP6 (secreted signaling; KEGG: hsa04310; PMID 23209147)
262. WNT7A -> FZD10+LRP6 (secreted signaling; KEGG: hsa04310; PMID 23209147)
263. WNT7A -> FZD2+LRP6 (secreted signaling; KEGG: hsa04310; PMID 23209147)
264. WNT7A -> FZD3+LRP6 (secreted signaling; KEGG: hsa04310; PMID 23209147)
265. WNT7A -> FZD4+LRP6 (secreted signaling; KEGG: hsa04310; PMID 23209147)
266. WNT7A -> FZD5+LRP6 (secreted signaling; KEGG: hsa04310; PMID 23209147)
267. WNT7A -> FZD6+LRP6 (secreted signaling; KEGG: hsa04310; PMID 23209147)
268. WNT7A -> FZD7+LRP6 (secreted signaling; KEGG: hsa04310; PMID 23209147)
269. WNT7A -> FZD8+LRP6 (secreted signaling; KEGG: hsa04310; PMID 23209147)
270. WNT7A -> FZD9+LRP6 (secreted signaling; KEGG: hsa04310; PMID 23209147)
271. WNT7B -> FZD1+LRP6 (secreted signaling; KEGG: hsa04310; PMID 23209147)
272. WNT7B -> FZD10+LRP6 (secreted signaling; KEGG: hsa04310; PMID 23209147)
273. WNT7B -> FZD2+LRP6 (secreted signaling; KEGG: hsa04310; PMID 23209147)
274. WNT7B -> FZD3+LRP6 (secreted signaling; KEGG: hsa04310; PMID 23209147)
275. WNT7B -> FZD4+LRP6 (secreted signaling; KEGG: hsa04310; PMID 23209147)
276. WNT7B -> FZD5+LRP6 (secreted signaling; KEGG: hsa04310; PMID 23209147)
277. WNT7B -> FZD6+LRP6 (secreted signaling; KEGG: hsa04310; PMID 23209147)
278. WNT7B -> FZD7+LRP6 (secreted signaling; KEGG: hsa04310; PMID 23209147)
279. WNT7B -> FZD8+LRP6 (secreted signaling; KEGG: hsa04310; PMID 23209147)
280. WNT7B -> FZD9+LRP6 (secreted signaling; KEGG: hsa04310; PMID 23209147)
281. WNT8A -> FZD1+LRP6 (secreted signaling; KEGG: hsa04310; PMID 23209147)
282. WNT8A -> FZD10+LRP6 (secreted signaling; KEGG: hsa04310; PMID 23209147)
283. WNT8A -> FZD2+LRP6 (secreted signaling; KEGG: hsa04310; PMID 23209147)
284. WNT8A -> FZD3+LRP6 (secreted signaling; KEGG: hsa04310; PMID 23209147)
285. WNT8A -> FZD4+LRP6 (secreted signaling; KEGG: hsa04310; PMID 23209147)
286. WNT8A -> FZD5+LRP6 (secreted signaling; KEGG: hsa04310; PMID 23209147)
287. WNT8A -> FZD6+LRP6 (secreted signaling; KEGG: hsa04310; PMID 23209147)
288. WNT8A -> FZD7+LRP6 (secreted signaling; KEGG: hsa04310; PMID 23209147)
289. WNT8A -> FZD8+LRP6 (secreted signaling; KEGG: hsa04310; PMID 23209147)
290. WNT8A -> FZD9+LRP6 (secreted signaling; KEGG: hsa04310; PMID 23209147)
291. WNT8B -> FZD1+LRP6 (secreted signaling; KEGG: hsa04310; PMID 23209147)
292. WNT8B -> FZD10+LRP6 (secreted signaling; KEGG: hsa04310; PMID 23209147)
293. WNT8B -> FZD2+LRP6 (secreted signaling; KEGG: hsa04310; PMID 23209147)
294. WNT8B -> FZD3+LRP6 (secreted signaling; KEGG: hsa04310; PMID 23209147)
295. WNT8B -> FZD4+LRP6 (secreted signaling; KEGG: hsa04310; PMID 23209147)
296. WNT8B -> FZD5+LRP6 (secreted signaling; KEGG: hsa04310; PMID 23209147)
297. WNT8B -> FZD6+LRP6 (secreted signaling; KEGG: hsa04310; PMID 23209147)
298. WNT8B -> FZD7+LRP6 (secreted signaling; KEGG: hsa04310; PMID 23209147)
299. WNT8B -> FZD8+LRP6 (secreted signaling; KEGG: hsa04310; PMID 23209147)
300. WNT8B -> FZD9+LRP6 (secreted signaling; KEGG: hsa04310; PMID 23209147)
301. WNT9A -> FZD1+LRP6 (secreted signaling; KEGG: hsa04310; PMID 23209147)
302. WNT9A -> FZD10+LRP6 (secreted signaling; KEGG: hsa04310; PMID 23209147)
303. WNT9A -> FZD2+LRP6 (secreted signaling; KEGG: hsa04310; PMID 23209147)
304. WNT9A -> FZD3+LRP6 (secreted signaling; KEGG: hsa04310; PMID 23209147)
305. WNT9A -> FZD4+LRP6 (secreted signaling; KEGG: hsa04310; PMID 23209147)
306. WNT9A -> FZD5+LRP6 (secreted signaling; KEGG: hsa04310; PMID 23209147)
307. WNT9A -> FZD6+LRP6 (secreted signaling; KEGG: hsa04310; PMID 23209147)
308. WNT9A -> FZD7+LRP6 (secreted signaling; KEGG: hsa04310; PMID 23209147)
309. WNT9A -> FZD8+LRP6 (secreted signaling; KEGG: hsa04310; PMID 23209147)
310. WNT9A -> FZD9+LRP6 (secreted signaling; KEGG: hsa04310; PMID 23209147)
311. WNT9B -> FZD1+LRP6 (secreted signaling; KEGG: hsa04310; PMID 23209147)
312. WNT9B -> FZD10+LRP6 (secreted signaling; KEGG: hsa04310; PMID 23209147)
313. WNT9B -> FZD2+LRP6 (secreted signaling; KEGG: hsa04310; PMID 23209147)
314. WNT9B -> FZD3+LRP6 (secreted signaling; KEGG: hsa04310; PMID 23209147)
315. WNT9B -> FZD4+LRP6 (secreted signaling; KEGG: hsa04310; PMID 23209147)
316. WNT9B -> FZD5+LRP6 (secreted signaling; KEGG: hsa04310; PMID 23209147)
317. WNT9B -> FZD6+LRP6 (secreted signaling; KEGG: hsa04310; PMID 23209147)
318. WNT9B -> FZD7+LRP6 (secreted signaling; KEGG: hsa04310; PMID 23209147)
319. WNT9B -> FZD8+LRP6 (secreted signaling; KEGG: hsa04310; PMID 23209147)
320. WNT9B -> FZD9+LRP6 (secreted signaling; KEGG: hsa04310; PMID 23209147)

Soluble agonists: PORCN, RSPO1, RSPO2, RSPO3, RSPO4
Soluble antagonists: CER1, DKK1, DKK2, DKK4, DRAXIN, FRZB, IGFBP4, NOTUM, SERPINF1, SFRP1, SFRP2, SFRP4, SFRP5, SOST, SOSTDC1, WIF1
Co-stimulatory receptors: BAMBI
Co-inhibitory receptors: APCDD1, RNF43, ZNRF3
Ligand-side genes: WNT1 (Proto-oncogene Wnt-1); WNT10A (Protein Wnt-10a); WNT10B (Protein Wnt-10b); WNT16 (Protein Wnt-16); WNT2 (Protein Wnt-2); WNT2B (Protein Wnt-2b); WNT3 (Proto-oncogene Wnt-3); WNT3A (Protein Wnt-3a); WNT4 (Protein Wnt-4); WNT6 (Protein Wnt-6); WNT7A (Protein Wnt-7a); WNT7B (Protein Wnt-7b); WNT8A (Protein Wnt-8a); WNT8B (Protein Wnt-8b); WNT9A (Protein Wnt-9a); WNT9B (Protein Wnt-9b)
Receptor genes: FZD1 (Frizzled-1); FZD10 (Frizzled-10); FZD2 (Frizzled-2); FZD3 (Frizzled-3); FZD4 (Frizzled-4); FZD5 (Frizzled-5); FZD6 (Frizzled-6); FZD7 (Frizzled-7); FZD8 (Frizzled-8); FZD9 (Frizzled-9); LRP5 (Low-density lipoprotein receptor-related protein 5); LRP6 (Low-density lipoprotein receptor-related protein 6)